Methylmercury Compounds
Tursiops truncatus, Comparative Toxicogenomics Database, MeSH D008767

Methylmercury Compounds results in increased expression of mRNA:
- CALU, COL12A1, MAP3K5, PEX19 (PMID 19010555)

Methylmercury Compounds results in decreased expression of mRNA:
- TOR1B (PMID 19010555)
